Target: NTSR1
Organism: Homo sapiens
Identifier: P30989
Protein name: Neurotensin receptor type 1

Regulation collected from pathway and interaction resources:
- NTS (Neurotensin/neuromedin N) activates NTSR1 [CellChatDB, CellPhoneDB, CellTalkDB, DIP, EMBRACE, Fantom5, Guide2Pharma, HINT, HPMR, HPRD, Lit-BM-17, Ramilowski2015, SIGNOR, STRING, Wang, connectomeDB2020, iTALK, scConnect; PMID 10930533, 11559354, 11723247, 11811984, 1331689, 16087676, 1694443, 17620610, 23140271, 31945771, 23597562]
- GRK2 (G protein-coupled receptor kinase 2) activates NTSR1 [SIGNOR; PMID 26120872]
- GRK5 (G protein-coupled receptor kinase 5) activates NTSR1 [SIGNOR; PMID 26120872]
- AR (Androgen receptor) regulates transcription of NTSR1 [HTRIdb; PMID 20610535]
- CTNNB1 (Catenin beta-1) induces transcription of NTSR1 [TFactS; PMID 16299383]
- TCF4 (Transcription factor 4) regulates transcription of NTSR1 [PAZAR; PMID 16299383]
- Small molecules without a cited paper, each acts on NTSR1: 216239 [CancerDrugsDB]

Intercellular roles and location: cell surface, extracellular, intracellular, plasma membrane, plasma membrane transmembrane, receptor, transmembrane